(GlcA)1 (GlcN)2 (L4-en-thrHexA)1 (S)4
KEGG glycan G06918

Properties:
* Mass: 1010.8
* Composition: (GlcA)1 (GlcN)2 (L4-en-thrHexA)1 (S)4
